Organism: Geobacillus kaustophilus (strain HTA426)

Member: Bifunctional protein FolD, gene folD (GK2396), UniProt Q75TC1, EC 1.5.1.5, 3.5.4.9
  (6R)-5,10-methylene-5,6,7,8-tetrahydrofolate + NADP(+) = (6R)-5,10-methenyltetrahydrofolate + NADPH [RHEA:22812]
  (6R)-5,10-methenyltetrahydrofolate + H2O = (6R)-10-formyltetrahydrofolate + H(+) [RHEA:23700]
  Function: Catalyzes the oxidation of 5,10-methylenetetrahydrofolate to 5,10-methenyltetrahydrofolate and then the hydrolysis of 5,10-methenyltetrahydrofolate to 10-formyltetrahydrofolate.
  Evidence for the pathway: by sequence model
Member: Serine hydroxymethyltransferase, gene glyA (GK3369), UniProt Q5KUI2, EC 2.1.2.1
  (6R)-5,10-methylene-5,6,7,8-tetrahydrofolate + glycine + H2O = (6S)-5,6,7,8-tetrahydrofolate + L-serine [RHEA:15481]
  Cofactors: pyridoxal 5'-phosphate
  Location: Cytoplasm
  Function: Catalyzes the reversible interconversion of serine and glycine with tetrahydrofolate (THF) serving as the one-carbon carrier. This reaction serves as the major source of one-carbon groups required for the biosynthesis of purines, thymidylate, methionine, and other important biomolecules. Also exhibits THF-independent aldolase activity toward beta-hydroxyamino acids, producing glycine and aldehydes, via a retro-aldol mechanism.
  Evidence for the pathway: by sequence model

Pathway: tetrahydrofolate interconversion (one-carbon metabolism) in Geobacillus kaustophilus (strain HTA426).
